Organism: Homo sapiens

Regulation collected from pathway and interaction resources:
NRP2 (Neuropilin-2) acts on [this gene product] [HPRD, Ramilowski2015; PMID 9856463]

Intercellular roles and location: adhesion, cell adhesion, cell surface, cell surface ligand, intracellular, plasma membrane, plasma membrane transmembrane, receptor, transmembrane, transmembrane predicted

Target: SEMA4F
Identifier: O95754
Protein name: Semaphorin-4F